noranthrone synthase
KEGG ortholog K15316
Symbol: PKSA
EC: 2.3.1.221

## Reactions catalysed
- 7 Malonyl-CoA + Hexanoyl-[acp] <=> 7 CoA + Norsolorinic acid anthrone + Acyl-carrier protein + 7 CO2 + 2 H2O (R10239)

## Pathways
- Aflatoxin biosynthesis (map00254)
- Metabolic pathways (map01100)
- Biosynthesis of secondary metabolites (map01110)

## Modules
- Aflatoxin biosynthesis, malonyl-CoA => aflatoxin B1 (M00937)

## Functional classification
- KEGG Orthology (KO) > Brite Hierarchies > Protein families: metabolism > Polyketide biosynthesis proteins
- Enzymes > 2. Transferases > 2.3  Acyltransferases > 2.3.1  Transferring groups other than aminoacyl groups > 2.3.1.221  noranthrone synthase
- Polyketide biosynthesis proteins > Polyketide synthase (PKS) > Iterative type I PKS > Fungal nonreducing PKS (NR-PKS)

## References
- Yu JH and Leonard TJ. Sterigmatocystin biosynthesis in Aspergillus nidulans requires a novel type I polyketide synthase. J Bacteriol 177:4792-800 (1995) PMID:7642507
- Cox RJ. Polyketides, proteins and genes in fungi: programmed nano-machines begin to reveal their secrets. Org Biomol Chem 5:2010-26 (2007) doi:10.1039/b704420h
